Text mining of the figure suggests these Homo sapiens genes: IGF1, MTOR, BAX, ATG5
Text mining of the figure suggests these Mus musculus genes: Mtor, Bax, Atg5

Caption: Working model of the experimental validation. Diagram indicating cryptotanshinone (CPT)-induced autophagy and apoptosis in human hepatocellular carcinoma (HCC) via inhibition of the phosphatidylinositol 3-kinase (PI3K)/protein kinase B (Akt)/mammalian target of rapamycin (mTOR) signaling pathway.
Paper: Uncovering the Mechanisms of Cryptotanshinone as a Therapeutic Agent Against Hepatocellular Carcinoma. Yi Luo, et al. Front Pharmacol. 2020;11:1264. PMC7438559, F12
Pathway figure: Working model of the experimental validation
